UPK1B: innate immunity interactions
Curated in InnateDB. Organism: Homo sapiens.

BNIP2 interacts with UPK1B (physical association). two hybrid, PMID 25416956